Pathway figure: Role of Cic in Ras-MAPK signaling and growth control
Paper: The Capicua tumor suppressor: a gatekeeper of Ras signaling in development and cancer. Lucía Simón-Carrasco, et al. Cell Cycle. 2018;17(6):702-711. PMC5969551, F2
Possible Homo sapiens genes, matched automatically to the figure's text: CIC, CBS, MST1, LATS2, TEAD1, TEAD2, TEAD4, TEAD3

Caption: Role of Cic in Ras-MAPK signaling and growth control. (A) Regulation of Cic repressor activity via MAPK signaling in Drosophila. In the absence of RTK/RAS/MAPK signaling, Cic acts as a default repressor by binding to specific Cic-binding sites (CBS) in its target genes (left). Upon RTK activation, RAS proteins become GTP-bound and initiate a phosphorylation cascade via the kinases Draf (RAF ortholog), Dsor (MEK ortholog) and the MAPK Rolled (ERK ortholog) causing phosphorylation of Cic, which in turn results in its degradation and/or nuclear exclusion (right). As a consequence, Cic target genes are transcriptionally induced (derepressed) at specific times and places during development. This induction depends on transcriptional activators (A) which remain only partially characterized. Two confirmed activators of Cic targets are Dorsal and Zelda, which activate the intermediate neuroblasts defective gene in the early embryo [,,]. Zelda also appears to activate tailless, [] another embryonic Cic target [,,]. See also panel B and [] and []. (B) Summary of Cic regulatory interactions in Drosophila growth control. In addition to its role downstream of Ras signaling, Cic mediates cross-interactions with the Hippo (Hpo) pathway and other regulatory inputs. For example, both Cic and the Sd:Yki co-activator complex regulate a common set of target genes, which become induced upon simultaneous reduction of Hpo signaling (leading to Sd:Yki upregulation) and Cic repressor activity. Some of these targets, including the Ets transcription factor Pnt [,] and the bantam microRNA, [,,,] are directly controlled by both Cic and Sd/Yki, whereas the input of Sd:Yki on other targets appears to be indirect, possibly via JAK/STAT signaling []. This latter set of targets includes negative feedback regulators of Ras signaling such as Argos and Sprouty, whose activity is represented by a dashed loop. bantam has also been proposed to function in a negative feedback loop to downregulate Cic expression levels. Finally, recent evidence linking Mnb kinase activity to both Cic [] and Hpo signaling [] (not included in the model) implies the existence of additional layers of crosstalk. Cic and Sd are DNA binding proteins and are represented by ovals. The correspondence between Drosophila proteins illustrated in the diagram and their mammalian orthologs is indicated on the right. See main text for further details.
